Pathway: Biosynthesis of secondary metabolites (part 15 of 29)
KEGG reference pathway map01110

Further reactions:
Reaction R06584: Feruloyl-CoA <=> 5-Hydroxyferuloyl-CoA.
5-Hydroxyferuloyl-CoA <=> 5-Hydroxyconiferaldehyde. Reaction R06569: 5-Hydroxyferuloyl-CoA + NADPH + H+ <=> 5-Hydroxyconiferaldehyde + CoA + NADP+ [EC 1.2.1.44]. Catalysed by cinnamoyl-CoA reductase (CCR, K09753).
5-Hydroxyconiferaldehyde <=> 5-Hydroxyconiferyl alcohol. Reaction R06570: 5-Hydroxyconiferaldehyde + NADPH + H+ <=> 5-Hydroxyconiferyl alcohol + NADP+ [EC 1.1.1.195]. Catalysed by cinnamyl-alcohol dehydrogenase (CAD, K00083); cinnamyl-alcohol dehydrogenase (K22395).
5-Hydroxyconiferyl alcohol <=> Sinapyl alcohol. Reaction R06577: 5-Hydroxyconiferyl alcohol + S-Adenosyl-L-methionine <=> Sinapyl alcohol + S-Adenosyl-L-homocysteine [EC 2.1.1.68]. Catalysed by caffeic acid 3-O-methyltransferase / acetylserotonin O-methyltransferase / flavone 3'-O-methyltransferase (COMT, K13066).
Reaction R03919: Sinapyl alcohol <=> Syringyl lignin [EC 1.11.1.21, 1.11.1.7]. Catalysed by peroxidase (K00430); catalase-peroxidase (katG, K03782); peroxiredoxin 6 (PRDX6, K11188).
5-Hydroxyferuloyl-CoA <=> Sinapoyl-CoA. Reaction R06578: 5-Hydroxyferuloyl-CoA + S-Adenosyl-L-methionine <=> Sinapoyl-CoA + S-Adenosyl-L-homocysteine [EC 2.1.1.104]. Catalysed by caffeoyl-CoA O-methyltransferase (K00588).
Feruloyl-CoA <=> Feruloyl-diketide-CoA. Reaction R08806: Feruloyl-CoA + Malonyl-CoA <=> Feruloyl-diketide-CoA + CoA + CO2 [EC 2.3.1.218]. Catalysed by phenylpropanoylacetyl-CoA synthase (DCS, K13233).
Feruloyl-diketide-CoA <=> Demethoxycurcumin. Reaction R08809: Feruloyl-diketide-CoA + p-Coumaroyl-CoA + H2O <=> Demethoxycurcumin + 2 CoA + CO2 [EC 2.3.1.219]. Catalysed by curcumin/demethoxycurcumin synthase (CURS3, K17211).
Feruloyl-diketide-CoA <=> Curcumin. Reaction R08810: Feruloyl-diketide-CoA + Feruloyl-CoA + H2O <=> Curcumin + 2 CoA + CO2 [EC 2.3.1.217]. Catalysed by curcumin synthase (CURS1_2, K13234); curcumin/demethoxycurcumin synthase (CURS3, K17211).
Agmatine + Feruloyl-CoA <=> Feruloylagmatine. Reaction R09255: Feruloyl-CoA + Agmatine <=> CoA + Feruloylagmatine [EC 2.3.1.64]. Catalysed by agmatine coumaroyltransferase (ACT, K14329).
Feruloyl-CoA <=> 6-Hydroxyferuloyl-CoA. Reaction R11549: Feruloyl-CoA + 2-Oxoglutarate + Oxygen <=> 6-Hydroxyferuloyl-CoA + Succinate + CO2 [EC 1.14.11.61]. Catalysed by feruloyl-CoA 6-hydroxylase (F6H, K06892); feruloyl-CoA 6-hydroxylase / trans-4-coumaroyl-CoA 2-hydroxylase (DIOX4, IB2, K23378).
Links 6-Hydroxyferuloyl-CoA and Scopoletin. Reaction R11550: 6-Hydroxyferuloyl-CoA <=> Scopoletin + CoA. Non-enzymatic.
Scopoletin <=> Scopolin. Reaction R03594: UDP-glucose + Scopoletin <=> UDP + Scopolin [EC 2.4.1.128]. Catalysed by scopoletin glucosyltransferase (TOGT1, K23260).
Scopoletin <=> Fraxetin. Reaction R12222: Scopoletin + 2-Oxoglutarate + Oxygen <=> Fraxetin + Succinate + CO2 [EC 1.14.11.60]. Catalysed by scopoletin 8-hydroxylase (S8H, K23145).
Fraxetin <=> Sideretin. Reaction R12223: Fraxetin + [Reduced NADPH---hemoprotein reductase] + Oxygen <=> Sideretin + [Oxidized NADPH---hemoprotein reductase] + H2O [EC 1.14.14.164]. Catalysed by fraxetin 5-hydroxylase (CYP82C4, K23136).
Scopoletin <=> Fraxetin. Reaction R12878: Scopoletin + NADPH + Oxygen + H+ <=> Fraxetin + NADP+ + H2O [EC 1.14.14.-]. Catalysed by cytochrome P450 family 71 subfamily AZ (CYP71AZ, K25523).
Ferulate <=> 5-Hydroxyferulic acid. Reaction R07440: Ferulate + NADPH + H+ + Oxygen <=> 5-Hydroxyferulic acid + NADP+ + H2O [EC 1.14.13.-]. Catalysed by ferulate-5-hydroxylase (CYP84A, F5H, K09755).
5-Hydroxyferulic acid <=> Sinapate. Reaction R02379: S-Adenosyl-L-methionine + 5-Hydroxyferulic acid <=> S-Adenosyl-L-homocysteine + Sinapate [EC 2.1.1.68]. Catalysed by caffeic acid 3-O-methyltransferase / acetylserotonin O-methyltransferase / flavone 3'-O-methyltransferase (COMT, K13066).
Sinapate <=> Sinapoyl-CoA. Reaction R02221: ATP + Sinapate + CoA <=> AMP + Diphosphate + Sinapoyl-CoA [EC 6.2.1.12]. Catalysed by 4-coumarate--CoA ligase (K01904).
Sinapate <=> 1-O-Sinapoyl-beta-D-glucose. Reaction R02380: UDP-glucose + Sinapate <=> UDP + 1-O-Sinapoyl-beta-D-glucose [EC 2.4.1.120, 2.4.1.126]. Catalysed by sinapate 1-glucosyltransferase (BRT1, K13068).
1-O-Sinapoyl-beta-D-glucose <=> Sinapoyl malate. Reaction R03323: 1-O-Sinapoyl-beta-D-glucose + (S)-Malate <=> D-Glucose + Sinapoyl malate [EC 2.3.1.92]. Catalysed by serine carboxypeptidase-like 8 (SCPL8, SNG1, K09757).
5-Hydroxyferulic acid <=> 5-Hydroxyferuloyl-CoA. Reaction R06583: 5-Hydroxyferulic acid + CoA + ATP <=> 5-Hydroxyferuloyl-CoA + AMP + Diphosphate [EC 6.2.1.12]. Catalysed by 4-coumarate--CoA ligase (K01904).
Ferulate <=> 4-Hydroxy-3-methoxy-benzaldehyde. Reaction R13324: Ferulate + H2O <=> 4-Hydroxy-3-methoxy-benzaldehyde + Acetate [EC 4.1.2.65]. Catalysed by vanillin synthease (VAN, K27598).
L-Tyrosine <=> 3,4-Dihydroxy-L-phenylalanine. Reaction R00031: Oxygen + 2 L-Tyrosine <=> 2 3,4-Dihydroxy-L-phenylalanine [EC 1.10.3.1, 1.14.18.1]. Catalysed by polyphenol oxidase (K00422).
3,4-Dihydroxy-L-phenylalanine <=> Dopamine. Reaction R02080: 3,4-Dihydroxy-L-phenylalanine <=> Dopamine + CO2 [EC 4.1.1.25, 4.1.1.28]. Catalysed by tyrosine decarboxylase (TYDC, K01592); aromatic-L-amino-acid/L-tryptophan decarboxylase (DDC, TDC, K01593); L-tyrosine/L-DOPA decarboxylase (TYDC, K29212).
3,4-Dihydroxyphenylacetaldehyde + Dopamine <=> (S)-Norlaudanosoline. Reaction R04084: 3,4-Dihydroxyphenylacetaldehyde + Dopamine <=> (S)-Norlaudanosoline + H2O [EC 3.5.99.14]. Catalysed by (S)-norcoclaurine synthase (NCS, K13382).
(S)-Norlaudanosoline <=> (S)-6-O-Methylnorlaudanosoline. Reaction R05214: S-Adenosyl-L-methionine + (S)-Norlaudanosoline <=> S-Adenosyl-L-homocysteine + (S)-6-O-Methylnorlaudanosoline [EC 2.1.1.128]. Catalysed by (RS)-norcoclaurine 6-O-methyltransferase (K13383).
(S)-6-O-Methylnorlaudanosoline <=> (S)-Norreticuline. Reaction R05212: S-Adenosyl-L-methionine + (S)-6-O-Methylnorlaudanosoline <=> S-Adenosyl-L-homocysteine + (S)-Norreticuline [EC 2.1.1.116]. Catalysed by 3'-hydroxy-N-methyl-(S)-coclaurine 4'-O-methyltransferase (K13386).
(S)-Norreticuline <=> (S)-Reticuline. Reaction R05211: S-Adenosyl-L-methionine + (S)-Norreticuline <=> S-Adenosyl-L-homocysteine + (S)-Reticuline [EC 2.1.1.115]. Catalysed by (RS)-1-benzyl-1,2,3,4-tetrahydroisoquinoline N-methyltransferase (CNMT, K13384).
(S)-Reticuline <=> Laudanine. Reaction R08787: (S)-Reticuline + S-Adenosyl-L-methionine <=> Laudanine + S-Adenosyl-L-homocysteine [EC 2.1.1.291]. Catalysed by (R,S)-reticuline 7-O-methyltransferase (PSOMT1, K13390).
(S)-Reticuline <=> (S)-Corytuberine. Reaction R08790: (S)-Reticuline + [Reduced NADPH---hemoprotein reductase] + Oxygen <=> (S)-Corytuberine + [Oxidized NADPH---hemoprotein reductase] + 2 H2O [EC 1.14.19.51, 1.14.21.-]. Catalysed by (S)-corytuberine synthase (CYP80G2, K13389).
(S)-Corytuberine <=> Magnoflorine. Reaction R08791: (S)-Corytuberine + S-Adenosyl-L-methionine <=> Magnoflorine + S-Adenosyl-L-homocysteine [EC 2.1.1.337]. Catalysed by reticuline N-methyltransferase (RNMT, K21580).
(S)-6-O-Methylnorlaudanosoline <=> 3'-Hydroxy-N-methyl-(S)-coclaurine. Reaction R08794: S-Adenosyl-L-methionine + (S)-6-O-Methylnorlaudanosoline <=> S-Adenosyl-L-homocysteine + 3'-Hydroxy-N-methyl-(S)-coclaurine [EC 2.1.1.115]. Catalysed by (RS)-1-benzyl-1,2,3,4-tetrahydroisoquinoline N-methyltransferase (CNMT, K13384).
Dopamine <=> 3,4-Dihydroxyphenylacetaldehyde. Reaction R04300: Dopamine + H2O + Oxygen <=> 3,4-Dihydroxyphenylacetaldehyde + Ammonia + Hydrogen peroxide [EC 1.4.3.21, 1.4.3.4, 1.4.9.2, 1.4.3.-]. Catalysed by monoamine oxidase (MAO, aofH, K00274); primary-amine oxidase (AOC3, AOC2, K00276); aralkylamine dehydrogenase light chain (aauA, K13371); aralkylamine dehydrogenase heavy chain (aauB, K13372).
Dopamine <=> Deacetylisoipecoside. Reaction R05750: Dopamine + Secologanin <=> Deacetylisoipecoside + H2O [EC 3.5.99.15]. Enzyme: 4.3.3.4 Transferred to.
Deacetylisoipecoside <=> 6-O-Methyldeacetylisoipecoside. Reaction R11681: Deacetylisoipecoside + S-Adenosyl-L-methionine <=> 6-O-Methyldeacetylisoipecoside + S-Adenosyl-L-homocysteine [EC 2.1.1.-]. Catalysed by 7'-O-demethylcephaeline/cephaeline O-methyltransferase (OMT, K22091).
6-O-Methyldeacetylisoipecoside <=> 6-O-Methyl-N-deacetylisoipecoside aglycon. Reaction R11682: 6-O-Methyldeacetylisoipecoside + H2O <=> D-Glucose + 6-O-Methyl-N-deacetylisoipecoside aglycon [EC 3.2.1.220, 3.2.1.-]. Catalysed by ipecoside beta-D-glucosidase (GLU1, K22092).
Links Dopamine and (S)-Autumnaline. Reaction R08447: Dopamine + 4-Hydroxydihydrocinnamaldehyde <=> (S)-Autumnaline.
Links (S)-Autumnaline and Isoandrocymbine. Reaction R08448: (S)-Autumnaline + NADPH + Oxygen + H+ <=> Isoandrocymbine + NADP+ + 2 H2O [EC 1.14.21.-].
Links Isoandrocymbine and O-Methylandrocymbine. Reaction R08449: Isoandrocymbine + S-Adenosyl-L-methionine <=> O-Methylandrocymbine + S-Adenosyl-L-homocysteine [EC 2.1.1.-].
Reaction R08450: O-Methylandrocymbine <=> N-Formyldemecolcine.
Links N-Formyldemecolcine and Demecolcine. Reaction R08451: N-Formyldemecolcine + H2O <=> Demecolcine + Formate.
Reaction R08452: Demecolcine <=> Deacetylcolchicine.
Links Deacetylcolchicine and Colchicine. Reaction R08453: Deacetylcolchicine + Acetyl-CoA <=> Colchicine + CoA [EC 2.3.1.-].
Links Dopamine + Betalamic acid and Miraxanthin-V. Reaction R08835: Dopamine + Betalamic acid <=> Miraxanthin-V + H2O. Non-enzymatic.
Links Dopamine + Protoemetine and 7'-O-Demethylcephaeline. Reaction R11684: Protoemetine + Dopamine <=> 7'-O-Demethylcephaeline + H2O.
7'-O-Demethylcephaeline <=> Cephaeline. Reaction R11685: 7'-O-Demethylcephaeline + S-Adenosyl-L-methionine <=> Cephaeline + S-Adenosyl-L-homocysteine [EC 2.1.1.395, 2.1.1.-]. Catalysed by 7'-O-demethylcephaeline/cephaeline O-methyltransferase (OMT, K22091).
Cephaeline <=> Emetine. Reaction R11686: Cephaeline + S-Adenosyl-L-methionine <=> Emetine + S-Adenosyl-L-homocysteine [EC 2.1.1.396, 2.1.1.-]. Catalysed by 7'-O-demethylcephaeline/cephaeline O-methyltransferase (OMT, K22091).
L-Tyrosine <=> 3-(4-Hydroxyphenyl)pyruvate. Reaction R00729: L-Tyrosine + H2O + Oxygen <=> 3-(4-Hydroxyphenyl)pyruvate + Ammonia + Hydrogen peroxide [EC 1.4.3.2]. Catalysed by L-amino-acid oxidase (IL4I1, K03334).
3-(4-Hydroxyphenyl)pyruvate <=> 4-Hydroxyphenylacetaldehyde. Reaction R03341: 3-(4-Hydroxyphenyl)pyruvate <=> 4-Hydroxyphenylacetaldehyde + CO2 [EC 4.1.1.80]. Enzyme: 4-hydroxyphenylpyruvate decarboxylase.
3-(4-Hydroxyphenyl)pyruvate <=> (S)-4-Hydroxymandelate. Reaction R06632: 3-(4-Hydroxyphenyl)pyruvate + Oxygen <=> (S)-4-Hydroxymandelate + CO2 [EC 1.13.11.46]. Catalysed by 4-hydroxymandelate synthase (hmaS, nocF, K16421).
(S)-4-Hydroxymandelate <=> 4-Hydroxyphenylglyoxylate. Reaction R06633: (S)-4-Hydroxymandelate + Oxygen <=> 4-Hydroxyphenylglyoxylate + Hydrogen peroxide [EC 1.1.3.46]. Catalysed by 4-hydroxymandelate oxidase (hmo, nocN, K16422).
4-Hydroxyphenylglyoxylate <=> L-4-Hydroxyphenylglycine. Reaction R06626: 4-Hydroxyphenylglyoxylate + L-Tyrosine <=> L-4-Hydroxyphenylglycine + 3-(4-Hydroxyphenyl)pyruvate [EC 2.6.1.103]. Catalysed by (S)-3,5-dihydroxyphenylglycine transaminase (hpgT, nocG, K16423).
3-(4-Hydroxyphenyl)pyruvate <=> 3-Dimethylallyl-4-hydroxyphenylpyruvate. Reaction R06757: 3-(4-Hydroxyphenyl)pyruvate + Dimethylallyl diphosphate <=> 3-Dimethylallyl-4-hydroxyphenylpyruvate + Diphosphate [EC 2.5.1.111]. Catalysed by 4-hydroxyphenylpyruvate 3-dimethylallyltransferase (novQ, cloQ, K12707).
3-Dimethylallyl-4-hydroxyphenylpyruvate <=> 3-Dimethylallyl-4-hydroxymandelic acid. Reaction R06758: 3-Dimethylallyl-4-hydroxyphenylpyruvate + Oxygen <=> 3-Dimethylallyl-4-hydroxymandelic acid + CO2 [EC 1.13.11.83]. Catalysed by 4-hydroxy-3-prenylphenylpyruvate oxygenase / 4-hydroxy-3-prenylbenzoate synthase (novR, cloR, K12708).
3-Dimethylallyl-4-hydroxymandelic acid <=> 3-Dimethylallyl-4-hydroxybenzoate. Reaction R06759: 3-Dimethylallyl-4-hydroxymandelic acid + Oxygen <=> 3-Dimethylallyl-4-hydroxybenzoate + CO2 + H2O [EC 1.13.12.23]. Catalysed by 4-hydroxy-3-prenylphenylpyruvate oxygenase / 4-hydroxy-3-prenylbenzoate synthase (novR, cloR, K12708).
3-Dimethylallyl-4-hydroxybenzoate + 3-Amino-4,7-dihydroxy-8-chlorocoumarin <=> Chlorobiocic acid. Reaction R06776: 3-Amino-4,7-dihydroxy-8-chlorocoumarin + 3-Dimethylallyl-4-hydroxybenzoate <=> Chlorobiocic acid. Catalysed by 8-demethylnovobiocic acid synthase (novL, cloL, K12709).
Chlorobiocic acid <=> Novclobiocin 105. Reaction R06773: Chlorobiocic acid + dTDP-5-dimethyl-L-lyxose <=> Novclobiocin 105 + dTDP. Catalysed by L-demethylnoviosyl transferase (novM, cloM, K12711).
Novclobiocin 105 <=> Novclobiocin 104. Reaction R06774: Novclobiocin 105 + S-Adenosyl-L-methionine <=> Novclobiocin 104 + S-Adenosyl-L-homocysteine. Catalysed by demethyldecarbamoylnovobiocin O-methyltransferase (novP, cloP, K12712).
Pyrrole-2-carbonyl-[pcp] + Novclobiocin 104 <=> Clorobiocin. Reaction R06775: Novclobiocin 104 + Pyrrole-2-carbonyl-[pcp] <=> Clorobiocin. Catalysed by clorobiocin/coumermycin A biosynthesis protein CloN6/CouN6 (cloN6, couN6, K12722); clorobiocin/coumermycin A biosynthesis protein CloN7/CouN7 (cloN7, couN7, K12724).
3-Dimethylallyl-4-hydroxybenzoate + 3-Amino-4,7-dihydroxycoumarin <=> 8-Demethylnovobiocic acid. Reaction R10453: ATP + 3-Dimethylallyl-4-hydroxybenzoate + 3-Amino-4,7-dihydroxycoumarin <=> AMP + Diphosphate + 8-Demethylnovobiocic acid [EC 6.3.1.15]. Catalysed by 8-demethylnovobiocic acid synthase (novL, cloL, K12709).
8-Demethylnovobiocic acid <=> Novobiocic acid. Reaction R10454: S-Adenosyl-L-methionine + 8-Demethylnovobiocic acid <=> S-Adenosyl-L-homocysteine + Novobiocic acid [EC 2.1.1.284]. Catalysed by 8-demethylnovobiocic acid C8-methyltransferase (novO, couO, K12705).
Novobiocic acid <=> Demethyldecarbamoylnovobiocin. Reaction R06770: Novobiocic acid + dTDP-5-dimethyl-L-lyxose <=> Demethyldecarbamoylnovobiocin + dTDP [EC 2.4.1.302]. Catalysed by L-demethylnoviosyl transferase (novM, cloM, K12711).
Demethyldecarbamoylnovobiocin <=> Decarbamoylnovobiocin. Reaction R06771: Demethyldecarbamoylnovobiocin + S-Adenosyl-L-methionine <=> Decarbamoylnovobiocin + S-Adenosyl-L-homocysteine [EC 2.1.1.285]. Catalysed by demethyldecarbamoylnovobiocin O-methyltransferase (novP, cloP, K12712).
Decarbamoylnovobiocin <=> Novobiocin. Reaction R06772: Decarbamoylnovobiocin + Carbamoyl phosphate <=> Novobiocin + Orthophosphate [EC 2.1.3.12]. Catalysed by decarbamoylnovobiocin carbamoyltransferase (novN, K12713).
L-Tyrosine <=> 3,4-Dihydroxy-L-phenylalanine. Reaction R00731: L-Tyrosine + Oxygen <=> 3,4-Dihydroxy-L-phenylalanine + H2O [EC 1.14.18.1]. Catalysed by tyrosinase (TYR, K00505).
L-Tyrosine <=> 3-(4-Hydroxyphenyl)pyruvate. Reaction R00734: L-Tyrosine + 2-Oxoglutarate <=> 3-(4-Hydroxyphenyl)pyruvate + L-Glutamate [EC 2.6.1.1, 2.6.1.5, 2.6.1.57, 2.6.1.9]. Catalysed by aspartate aminotransferase, chloroplastic (ASP5, K00811); aspartate aminotransferase (aspB, K00812); aspartate aminotransferase (aspC, K00813); tyrosine aminotransferase (TAT, K00815); histidinol-phosphate aminotransferase (hisC, K00817); aromatic-amino-acid transaminase (tyrB, K00832); aromatic amino acid aminotransferase I / 2-aminoadipate transaminase (ARO8, K00838); aromatic amino acid aminotransferase II (ARO9, K05821); aspartate aminotransferase (yhdR, K11358); aspartate aminotransferase, cytoplasmic (GOT1, AAT2, K14454); aspartate aminotransferase, mitochondrial (GOT2, K14455); bifunctional aspartate aminotransferase and glutamate/aspartate-prephenate aminotransferase (PAT, AAT, K15849).
L-Tyrosine <=> Tyramine. Reaction R00736: L-Tyrosine <=> Tyramine + CO2 [EC 4.1.1.25, 4.1.1.28]. Catalysed by tyrosine decarboxylase (TYDC, K01592); aromatic-L-amino-acid/L-tryptophan decarboxylase (DDC, TDC, K01593); tyrosine decarboxylase / aspartate 1-decarboxylase (mfnA, adc, K18933); L-tyrosine/L-DOPA decarboxylase (TYDC, K29212).
Tyramine <=> Dopamine. Reaction R02383: Tyramine + Oxygen + NADH + H+ <=> Dopamine + NAD+ + H2O [EC 1.14.18.1, 1.14.13.-]. Catalysed by tyrosinase (TYR, K00505).
L-Tyrosine <=> L-Tyrosyl-[pcp]. Reaction R06751: L-Tyrosine + Peptidyl-carrier protein + ATP <=> L-Tyrosyl-[pcp] + AMP + Diphosphate. Catalysed by novobiocin biosynthesis protein NovH (novH, K12701).
L-Tyrosyl-[pcp] <=> beta-Hydroxy-L-tyrosyl-[pcp]. Reaction R06752: L-Tyrosyl-[pcp] + Oxygen <=> beta-Hydroxy-L-tyrosyl-[pcp] + H2O. Catalysed by novobiocin biosynthesis protein NovI (novI, CYP163A, K12702).
Reaction R06753: beta-Hydroxy-L-tyrosyl-[pcp] <=> beta-Keto-L-tyrosyl-[pcp]. Catalysed by novobiocin biosynthesis protein NovJ (novJ, K12703); novobiocin biosynthesis protein NovK (novK, K12704).
Reaction R06764: beta-Keto-L-tyrosyl-[pcp] <=> 2-Hydroxy-beta-keto-L-tyrosyl-[pcp].
Reaction R06765: 2-Hydroxy-beta-keto-L-tyrosyl-[pcp] <=> 3-Amino-4,7-dihydroxycoumarin.
Reaction R06766: 3-Amino-4,7-dihydroxycoumarin <=> 3-Amino-4,7-dihydroxy-8-chlorocoumarin. Catalysed by clorobiocin biosynthesis protein Clo-hal (clohal, K12714).
3-Methylpyrrole-2,4-dicarboxylic acid + 3-Amino-4,7-dihydroxycoumarin <=> 5-[[(4,7-Dihydroxy-2-oxo-2H-1-benzopyran-3-yl)amino]carbonyl]-4-methyl-1H-pyrrole-3-carboxylate. Reaction R06777: 3-Methylpyrrole-2,4-dicarboxylic acid + 3-Amino-4,7-dihydroxycoumarin + ATP <=> 5-[[(4,7-Dihydroxy-2-oxo-2H-1-benzopyran-3-yl)amino]carbonyl]-4-methyl-1H-pyrrole-3-carboxylate + AMP + Diphosphate. Catalysed by 8-demethylnovobiocic acid synthase (novL, cloL, K12709).
5-[[(4,7-Dihydroxy-2-oxo-2H-1-benzopyran-3-yl)amino]carbonyl]-4-methyl-1H-pyrrole-3-carboxylate <=> Coumermic acid. Reaction R06778: 5-[[(4,7-Dihydroxy-2-oxo-2H-1-benzopyran-3-yl)amino]carbonyl]-4-methyl-1H-pyrrole-3-carboxylate + 3-Amino-4,7-dihydroxycoumarin + ATP + 2 S-Adenosyl-L-methionine <=> Coumermic acid + AMP + Diphosphate + 2 S-Adenosyl-L-homocysteine. Catalysed by 8-demethylnovobiocic acid C8-methyltransferase (novO, couO, K12705); 8-demethylnovobiocic acid synthase (novL, cloL, K12709).
Coumermic acid <=> Coumermycin D. Reaction R06767: Coumermic acid + 2 dTDP-5-dimethyl-L-lyxose + 2 S-Adenosyl-L-methionine <=> Coumermycin D + 2 dTDP + 2 S-Adenosyl-L-homocysteine. Catalysed by L-demethylnoviosyl transferase (novM, cloM, K12711); demethyldecarbamoylnovobiocin O-methyltransferase (novP, cloP, K12712).
Pyrrole-2-carbonyl-[pcp] + Coumermycin D <=> Coumermycin A1. Reaction R06768: Coumermycin D + 2 Pyrrole-2-carbonyl-[pcp] <=> Coumermycin A1. Catalysed by clorobiocin/coumermycin A biosynthesis protein CloN6/CouN6 (cloN6, couN6, K12722); clorobiocin/coumermycin A biosynthesis protein CloN7/CouN7 (cloN7, couN7, K12724).
Reaction R06760: beta-Hydroxy-L-tyrosyl-[pcp] <=> 3-Dimethylallyl-beta-hydroxy-L-tyrosyl-[pcp].
Reaction R06761: 3-Dimethylallyl-beta-hydroxy-L-tyrosyl-[pcp] <=> 3-Dimethylallyl-4-hydroxybenzaldehyde.
Reaction R06763: 3-Dimethylallyl-4-hydroxybenzaldehyde <=> 3-Dimethylallyl-4-hydroxybenzoate.
L-Tyrosine <=> 3,4-Dihydroxy-L-phenylalanine. Reaction R07212: L-Tyrosine + Tetrahydrobiopterin + Oxygen <=> 3,4-Dihydroxy-L-phenylalanine + 4a-Hydroxytetrahydrobiopterin [EC 1.14.16.2]. Catalysed by tyrosine 3-monooxygenase (TH, K00501).
Links L-Tyrosine + Betalamic acid and Portulacaxanthin II. Reaction R08825: L-Tyrosine + Betalamic acid <=> Portulacaxanthin II + H2O. Non-enzymatic.
Links Portulacaxanthin II + Dopaxanthin and Dopaxanthin + Dopaxanthin quinone. Reaction R08826: Portulacaxanthin II + Oxygen + Dopaxanthin <=> Dopaxanthin + H2O + Dopaxanthin quinone [EC 1.14.18.-].
Reaction R08829: Dopaxanthin quinone <=> Betanidin. Non-enzymatic.
Betanidin <=> Gomphrenin-I. Reaction R08830: Betanidin + UDP-glucose <=> Gomphrenin-I + UDP [EC 2.4.1.-]. Catalysed by betanidin 6-O-glucosyltransferase (K15775).
Links Dopaxanthin and Dopaxanthin quinone. Reaction R08828: 2 Dopaxanthin + Oxygen <=> 2 Dopaxanthin quinone + 2 H2O [EC 1.10.3.-].
L-Tyrosine <=> 3-(4-Hydroxyphenyl)pyruvate. Reaction R09254: L-Tyrosine + Pyruvate <=> 3-(4-Hydroxyphenyl)pyruvate + L-Alanine [EC 2.6.1.58]. Catalysed by aromatic amino acid aminotransferase II (ARO9, K05821).
L-Tyrosine <=> 3-(4-Hydroxyphenyl)pyruvate. Reaction R09830: L-Tyrosine + H2O + NAD+ <=> 3-(4-Hydroxyphenyl)pyruvate + Ammonia + NADH + H+ [EC 1.4.1.20]. Catalysed by phenylalanine dehydrogenase (pdh, K00270).
Links L-Tyrosine and (E)-4-Hydroxyphenylacetaldoxime. Reaction R10671: L-Tyrosine + 2 Oxygen + 2 [Reduced NADPH---hemoprotein reductase] <=> (E)-4-Hydroxyphenylacetaldehyde oxime + 2 [Oxidized NADPH---hemoprotein reductase] + 3 H2O + CO2 [EC 1.14.14.36]. Catalysed by tyrosine N-monooxygenase (CYP79A1, K13027).
L-Tyrosine <=> 4-Hydroxyphenylacetaldehyde. Reaction R11917: L-Tyrosine + Oxygen + H2O <=> 4-Hydroxyphenylacetaldehyde + CO2 + Ammonia + Hydrogen peroxide [EC 4.1.1.108]. Catalysed by 4-hydroxyphenylacetaldehyde synthase (TYRDC-2, K22327).
L-Tyrosine <=> 3,4-Dihydroxy-L-phenylalanine. Reaction R12611: L-Tyrosine + Hydrogen peroxide <=> 3,4-Dihydroxy-L-phenylalanine + H2O [EC 1.11.2.6]. Catalysed by L-tyrosine peroxygenase (lmbB2, K24287).
Reaction R06579: 4-Hydroxycinnamyl aldehyde <=> Caffeic aldehyde [EC 1.14.13.-].
Caffeic aldehyde <=> Caffeoyl-CoA. Reaction R01941: Caffeic aldehyde + CoA + NADP+ <=> Caffeoyl-CoA + NADPH + H+ [EC 1.2.1.44]. Catalysed by cinnamoyl-CoA reductase (CCR, K09753).
Caffeic aldehyde <=> Caffeyl alcohol. Reaction R06571: Caffeic aldehyde + NADPH + H+ <=> Caffeyl alcohol + NADP+ [EC 1.1.1.195]. Catalysed by cinnamyl-alcohol dehydrogenase (CAD, K00083).
Caffeyl alcohol <=> Coniferyl alcohol. Reaction R06575: Caffeyl alcohol + S-Adenosyl-L-methionine <=> Coniferyl alcohol + S-Adenosyl-L-homocysteine [EC 2.1.1.68]. Catalysed by caffeic acid 3-O-methyltransferase / acetylserotonin O-methyltransferase / flavone 3'-O-methyltransferase (COMT, K13066).
Coniferyl alcohol <=> Coniferin. Reaction R02594: UDP-glucose + Coniferyl alcohol <=> UDP + Coniferin [EC 2.4.1.111]. Catalysed by coniferyl-alcohol glucosyltransferase (UGT72E, K12356).
Reaction R02596: Coniferyl alcohol <=> Guaiacyl lignin [EC 1.11.1.21, 1.11.1.7]. Catalysed by peroxidase (K00430); catalase-peroxidase (katG, K03782); peroxiredoxin 6 (PRDX6, K11188).
Coniferyl alcohol <=> 5-Hydroxyconiferyl alcohol. Reaction R06573: Coniferyl alcohol + NADPH + H+ + Oxygen <=> 5-Hydroxyconiferyl alcohol + NADP+ + H2O [EC 1.14.13.-]. Catalysed by ferulate-5-hydroxylase (CYP84A, F5H, K09755).
Caffeic aldehyde <=> Coniferyl aldehyde. Reaction R06574: Caffeic aldehyde + S-Adenosyl-L-methionine <=> Coniferyl aldehyde + S-Adenosyl-L-homocysteine [EC 2.1.1.68]. Catalysed by caffeic acid 3-O-methyltransferase / acetylserotonin O-methyltransferase / flavone 3'-O-methyltransferase (COMT, K13066).
Coniferyl aldehyde <=> Ferulate. Reaction R05700: Coniferyl aldehyde + H2O + NAD+ <=> Ferulate + NADH + H+ [EC 1.2.1.68]. Catalysed by coniferyl-aldehyde dehydrogenase (REF1, K12355).
Coniferyl aldehyde <=> Ferulate. Reaction R05701: Coniferyl aldehyde + H2O + NADP+ <=> Ferulate + NADPH + H+ [EC 1.2.1.68]. Catalysed by coniferyl-aldehyde dehydrogenase (REF1, K12355).
4-Coumaryl alcohol <=> 4-Hydroxycinnamyl alcohol 4-D-glucoside. Reaction R04005: UDP-glucose + 4-Coumaryl alcohol <=> UDP + 4-Hydroxycinnamyl alcohol 4-D-glucoside [EC 2.4.1.111]. Catalysed by coniferyl-alcohol glucosyltransferase (UGT72E, K12356).
4-Coumaryl alcohol <=> 4-Hydroxycinnamyl alcohol 4-D-glucoside. Reaction R04006: 4-Hydroxycinnamyl alcohol 4-D-glucoside + H2O <=> 4-Coumaryl alcohol + D-Glucose [EC 3.2.1.126]. Enzyme: coniferin beta-glucosidase.
Reaction R04007: 4-Coumaryl alcohol <=> p-Hydroxyphenyl lignin [EC 1.11.1.21, 1.11.1.7]. Catalysed by peroxidase (K00430); catalase-peroxidase (katG, K03782); peroxiredoxin 6 (PRDX6, K11188).
Reaction R06580: 4-Coumaryl alcohol <=> Caffeyl alcohol.
